A pathway in Apis cerana.

Steps of the pathway:
- (S)-Malate <-> Fumarate (catalysed by FH)
- (S)-Malate <-> Oxaloacetate (catalysed by MDH1)
- Fumarate <-> Succinate (catalysed by SDHA)
- Oxaloacetate -> Phosphoenol- pyruvate (catalysed by LOC107997339)
- Phosphoenol- pyruvate -> [Glycolysis] (dashed line)
- [Glycolysis] -> Pyruvate (dashed line)
- Pyruvate -> 2-Hydroxy-ethyl- ThPP (catalysed by PDHA1)
- Pyruvate -> Oxaloacetate (catalysed by PCB)
- 2-Hydroxy-ethyl- ThPP -> S-Acetyldihydro- lipoamide-E (catalysed by PDHA1)
- S-Acetyldihydro- lipoamide-E <-> Acetyl-CoA (catalysed by muc)
- PDHA1 -> ThPP
- ThPP -> PDHA1
- DLST -> Dihydro- lipoamide-E
- Dihydro- lipoamide-E <-> Lipoamide-E (catalysed by DLD)
- Lipoamide-E -> OGDH
- OGDH -> ThPP
- ThPP -> OGDH
- S-Succinyl- dihydrolipoamide-E <-> Succinoyl-CoA (catalysed by DLST)
- S-Succinyl- dihydrolipoamide-E <-> 3-carboxy-1- hydroxypropyl-ThPP (catalysed by OGDH)
- Succinoyl-CoA <-> Succinate (catalysed by SUCLG2)
- Citrate <-> Oxaloacetate (also taking part, side not shown in the drawing: Acetyl-CoA; catalysed by (ATPCL, CS))
- Citrate <-> Isocitrate (catalysed by ACO1)
- Isocitrate <-> Oxalosuccinate (catalysed by IDH1)
- Isocitrate is linked to 2-Oxo-glutarate (catalysed by IDH3A)
- Oxalosuccinate <-> 2-Oxo-glutarate (catalysed by IDH1)
- 2-Oxo-glutarate <-> 3-carboxy-1- hydroxypropyl-ThPP (catalysed by OGDH)
- muc -> Dihydro- lipoamide-E
- Lipoamide-E -> PDHA1

Gene products (4): LOC107997339, ATPCL, PCB, muc

Small molecules: ThPP, Pyruvate, Isocitrate, Acetyl-CoA, 2-Hydroxy-ethyl- ThPP, Oxalosuccinate, Citrate, Succinate, Oxaloacetate, Dihydro- lipoamide-E, Lipoamide-E, 3-carboxy-1- hydroxypropyl-ThPP, Succinoyl-CoA, Phosphoenol- pyruvate, (S)-Malate, 2-Oxo-glutarate, S-Succinyl- dihydrolipoamide-E, Fumarate, S-Acetyldihydro- lipoamide-E

This is the pathway: TCA cycle and deficiency of pyruvate dehydrogenase complex (PDHc)
Organism: Apis cerana. WikiPathways WP5632.
Classified as: disease pathway; pyruvate decarboxylase deficiency pathway; citric acid cycle pathway

When transported into the inner mitochondrial matrix, pyruvate encounters two principal metabolizing enzymes: pyruvate carboxylase, PC (a gluconeogenic enzyme) and pyruvate dehydrogenase (PDH), the first enzyme of the PDH complex (PDHc). With a high cell-energy charge, co-enzyme A (CoA) is highly acylated, principally as acetyl-CoA, and able to obligately activate pyruvate carboxylase, directing pyruvate toward gluconeogenesis. When the energy charge is low, CoA is not acylated, therefore, pyruvate carboxylase is inactive, and pyruvate is preferentially metabolized via the PDHc and the TCA cycle to CO2 and H2O. The acetyl-CoA produced by the PDHc enters the TCA cycle and the reduced electron carriers (NADH and FADH2) that are generated during the oxidative reactions can then be used to drive ATP synthesis via oxidative phosphorylation.
Description source: The Medical Biochemistryp Page.

The original pathway (https://www.wikipathways.org/pathways/WP2453) was lifted into Apis cerana.

Linked pathways: Glycolysis
Diagram labels: Pyruvate Dehydrogenase Complex
References:
- Kakeru Yokoi et al. (2025) Comprehensive expression data for two honey bee species, Apis mellifera and Apis cerana japonica Scientific Data. DOI 10.1038/s41597-025-05279-z